Ortholog: MFS transporter, DHA2 family, triacylglyceride efflux pump
KEGG ortholog K27247

## Functional classification
KEGG Orthology (KO) > Brite Hierarchies > Protein families: signaling and cellular processes > Transporters
Transporters > Major facilitator superfamily (MFS) > Drug transporters > Drug:H+ antiporter-2 (14 spanner) (DHA2) family

## Genes in model organisms
Mycobacterium tuberculosis H37Rv: P55

## Cross-references
COG: COG2814
GO: 0017089
TC: 2.A.1.3.34

## References
Martinot AJ et al. Mycobacterial Metabolic Syndrome: LprG and Rv1410 Regulate Triacylglyceride Levels, Growth Rate and Virulence in Mycobacterium tuberculosis. PLoS Pathog 12:e1005351 (2016) doi:10.1371/journal.ppat.1005351
Remm S et al. Structural basis for triacylglyceride extraction from mycobacterial inner membrane by MFS transporter Rv1410. Nat Commun 14:6449 (2023) doi:10.1038/s41467-023-42073-0
